Automatic matches of the figure's words to Homo sapiens gene names (unchecked): ARF1, ARF6, RAB27A, RAB27B, RAB7B, RAB22A
Automatic matches of the figure's words to Mus musculus gene names (unchecked): Arf1, Arf6, Rab27a, Rab27b, Rab7b, Rab9, Rab22a, Rab7

Caption: Regulation of endosomal trafficking. Major regulatory proteins that shape endosomal and secretory pathway membranes and determine dynamics the extent of membrane flow. Endosomal compartments are indicated in white, and secretory pathway compartments are indicated in orange.
Paper: Cytomegalovirus immune evasion by perturbation of endosomal trafficking. Pero Lučin, et al. Cell Mol Immunol. 2015 Mar;12(2):154-169. PMC4654299, F2
Pathway figure: Regulation of endosomal trafficking
